L-lysine biosynthesis via DAP pathway in Salinispora tropica (strain ATCC BAA-916 / DSM 44818 / JCM 13857 / NBRC 105044 / CNB-440)

Class: Amino-acid biosynthesis

Sub-pathway: LL-2,6-diaminopimelate from (S)-tetrahydrodipicolinate (succinylase route)
Step 1 of 3: 2,3,4,5-tetrahydropyridine-2,6-dicarboxylate N-succinyltransferase, gene dapD (Strop_3753), UniProt A4XB85, EC 2.3.1.117
  (S)-2,3,4,5-tetrahydrodipicolinate + succinyl-CoA + H2O = (S)-2-succinylamino-6-oxoheptanedioate + CoA [RHEA:17325]
  Location: Cytoplasm
  Evidence for the pathway: by sequence model
